stat3 (ZFIN:ZDB-GENE-980526-68)
GO-CAM causal activity model. Organism: Danio rerio.

Annotated activities:
- stat3 acts causally upstream of or within epithelial to mesenchymal transition [mutant phenotype: PMID 15129296]
- stat3 acts causally upstream of or within positive regulation of glial cell proliferation [mutant phenotype: PMID 19450453]
- stat3 acts causally upstream of or within regulation of cell size [mutant phenotype: PMID 28222105]
- stat3 acts causally upstream of or within regulation of cell shape [mutant phenotype: PMID 28222105]
- stat3 acts causally upstream of or within motor neuron axon guidance [mutant phenotype: PMID 16729994]
- stat3 acts causally upstream of or within skeletal system development [mutant phenotype: PMID 28222105]
- stat3 acts causally upstream of or within posterior lateral line neuromast hair cell development [mutant phenotype: PMID 22855815]
- stat3 acts causally upstream of or within inner ear receptor cell development [mutant phenotype: PMID 22855815]
- stat3 acts causally upstream of or within cardiac muscle tissue regeneration [mutant phenotype: PMID 23901114]
- stat3 acts causally upstream of or within retina morphogenesis in camera-type eye [mutant phenotype: PMID 23300608]
- stat3 acts causally upstream of or within establishment of planar polarity [mutant phenotype: PMID 15452141]
- stat3 acts causally upstream of or within cell migration involved in gastrulation [mutant phenotype: PMID 15129296]
- stat3 acts causally upstream of or within axis elongation [mutant phenotype: PMID 28222105]
- stat3 acts causally upstream of or within establishment of cell polarity [mutant phenotype: PMID 15452141]
- stat3 acts causally upstream of or within regeneration [genetic interaction: PMID 22855815]
- stat3 acts causally upstream of or within regulation of cell population proliferation [mutant phenotype: PMID 28222105]
- stat3 acts causally upstream of or within cell surface receptor signaling pathway via JAK-STAT [mutant phenotype: PMID 23901114]